Organism: Lactobacillus helveticus (strain DPC 4571)

Member: Dihydroorotate dehydrogenase A (fumarate), gene pyrD (lhv_2937), UniProt A8YVZ9, EC 1.3.98.1
  (S)-dihydroorotate + fumarate = orotate + succinate [RHEA:30059]
  Cofactors: FMN
  Location: Cytoplasm
  Function: Catalyzes the conversion of dihydroorotate to orotate with fumarate as the electron acceptor.

Sub-pathway: (S)-dihydroorotate from bicarbonate
Step 1 of 3: Carbamoyl phosphate synthase large chain, gene carB (lhv_1443), UniProt A8YVZ3, EC 6.3.4.16, 6.3.5.5
  hydrogencarbonate + L-glutamine + 2 ATP + H2O = carbamoyl phosphate + L-glutamate + 2 ADP + phosphate + 2 H(+) [RHEA:18633]
  hydrogencarbonate + NH4(+) + 2 ATP = carbamoyl phosphate + 2 ADP + phosphate + 2 H(+) [RHEA:18029]
  Cofactors: Mg(2+), Mn(2+)
  Evidence for the pathway: by sequence model
Step 2 of 3: Aspartate carbamoyltransferase catalytic subunit, gene pyrB (lhv_1446), UniProt A8YVZ6, EC 2.1.3.2
  carbamoyl phosphate + L-aspartate = N-carbamoyl-L-aspartate + phosphate + H(+) [RHEA:20013]
  Function: Catalyzes the condensation of carbamoyl phosphate and aspartate to form carbamoyl aspartate and inorganic phosphate, the committed step in the de novo pyrimidine nucleotide biosynthesis pathway.
  Evidence for the pathway: by sequence model
Step 3 of 3: Dihydroorotase, gene pyrC (lhv_1445), UniProt A8YVZ5, EC 3.5.2.3
  (S)-dihydroorotate + H2O = N-carbamoyl-L-aspartate + H(+) [RHEA:24296]
  Cofactors: Zn(2+)
  Evidence for the pathway: by sequence model

Pathway: UMP biosynthesis via de novo pathway (pyrimidine metabolism) in Lactobacillus helveticus (strain DPC 4571).
